# FruR regulon

Organism: Enterobacter sp. 638
Source: RegPrecise 3
Regulator type: Transcription factor
Regulation mode: activator (repressor)
Size: 55 genes in 22 operons
Method: comparative genomics reconstruction; positions are relative to the first gene's start codon

Regulated operons:
Operon fruB-fruK-fruA
  Site: GCTGAAACGATTCAAG at -36 (score 4.8)
  fruB (Ent638_2763): Fructose-specific phosphocarrier protein HPr (EC 2.7.1.69) / PTS system, fructose-specific IIA component (EC 2.7.1.69)
  fruK (Ent638_2762): 1-phosphofructokinase (EC 2.7.1.56)
  fruA (Ent638_2761): PTS system, fructose-specific IIB component (EC 2.7.1.69) / PTS system, fructose-specific IIC component (EC 2.7.1.69)
Operon pfkA
  Site: CCTGAATCAATTCAGC at -170 (score 5.1)
  pfkA (Ent638_4056): 6-phosphofructokinase (EC 2.7.1.11)
Operon pykF
  Site: GGTGAATGGTTTCAGC at -221 (score 5)
  pykF (Ent638_1768): Pyruvate kinase (EC 2.7.1.40)
Operon ppsA
  Site: GCTTACACGATTCACC at -103 (score 4.4)
  ppsA (Ent638_1745): Phosphoenolpyruvate synthase (EC 2.7.9.2)
Operon glk
  Site: GCTGAAACGGTAAAGT at -134 (score 4.5)
  glk (Ent638_2921): Glucokinase (EC 2.7.1.2)
Operon nirB-nirD-nirC-cysG
  Site: GCTGAATCGTTAAGGT at -47 (score 4.6)
  nirB (Ent638_3793): Nitrite reductase [NAD(P)H] large subunit (EC 1.7.1.4)
  nirD (Ent638_3794): Nitrite reductase [NAD(P)H] small subunit (EC 1.7.1.4)
  nirC (Ent638_3795): FNT family, nitrite transport protein
  cysG (Ent638_3796): Siroheme synthase / Precorrin-2 oxidase (EC 1.3.1.76) / Sirohydrochlorin ferrochelatase (EC 4.99.1.4) / Uroporphyrinogen-III methyltransferase (EC 2.1.1.107)
Operon manX-manY-manZ
  Site: TCTGAATCGATTCGGT at -82 (score 4.7)
  manX (Ent638_2386): PTS system, mannose-specific IIA component (EC 2.7.1.69) / PTS system, mannose-specific IIB component (EC 2.7.1.69)
  manY (Ent638_2387): PTS system, mannose-specific IIC component (EC 2.7.1.69)
  manZ (Ent638_2388): PTS system, mannose-specific IID component (EC 2.7.1.69)
Operon epd-pgk-fbaA
  Site: GCTGAAGCGTTTCAGT at -139 (score 5.4)
  epd (Ent638_3340): D-erythrose-4-phosphate dehydrogenase (EC 1.2.1.72)
  pgk (Ent638_3339): Phosphoglycerate kinase (EC 2.7.2.3)
  fbaA (Ent638_3338): Fructose-bisphosphate aldolase class II (EC 4.1.2.13)
Operon ptsH-ptsI-crr
  Site: GCTGAATCGATTTTAT at -154 (score 4.7)
  ptsH (Ent638_2943): PTS family, Hpr protein, phosphohistidinoprotein-hexose phosphotransferase
  ptsI (Ent638_2944): Phosphoenolpyruvate-protein phosphotransferase of PTS system (EC 2.7.3.9)
  crr (Ent638_2945): PTS system, glucose-specific IIA component (EC 2.7.1.69)
Operon nuoA-nuoB-nuoD-nuoE-nuoF-nuoG-nuoH-nuoI-nuoJ-nuoK-nuoL-nuoM-nuoN
  Site: ACGGACACGATTCAAC at -283 (score 3.6)
  nuoA (Ent638_2832): NADH dehydrogenase I chain A
  nuoB (Ent638_2831): NADH dehydrogenase I chain B
  nuoD (Ent638_2830): NADH dehydrogenase I chain C,D
  nuoE (Ent638_2829): NADH dehydrogenase I chain E
  nuoF (Ent638_2828): NADH dehydrogenase I chain F
  nuoG (Ent638_2827): NADH dehydrogenase I chain G
  nuoH (Ent638_2826): NADH dehydrogenase I chain H
  nuoI (Ent638_2825): NADH dehydrogenase I chain I
  nuoJ (Ent638_2824): NADH dehydrogenase I chain J
  nuoK (Ent638_2823): NADH dehydrogenase I chain K
  nuoL (Ent638_2822): NADH dehydrogenase I chain L
  nuoM (Ent638_2821): NADH dehydrogenase I chain M
  nuoN (Ent638_2820): NADH dehydrogenase I chain N
Operon mtlA-mtlD-mtlR
  Site: AGTTGAACGATTCGGT at -122 (score 3.7)
  mtlA (Ent638_0136): mannitol-specific PTS system, IIABC components
  mtlD (Ent638_0135): mannitol-1-phosphate 5-dehydrogenase
  mtlR (Ent638_0134): Mannitol operon repressor
Operon crp
  Site: GCTGAAGCGAGACACC at -228 (score 4.3)
  crp (Ent638_3784): Catabolite gene activator (cAMP receptor protein), CRP family
Operon aroP
  Site: TCTGAACCGATTCACC at -304 (score 4.4)
  aroP (Ent638_0658): Aromatic amino acid transport protein AroP
Operon ppc
  Site: GCTGAACCGTTTTCGC at -126 (score 4.1)
  ppc (Ent638_4030): Phosphoenolpyruvate carboxylase (EC 4.1.1.31)
Operon aceB-aceA-aceK
  Site: CCTAAAGCGTTTCAGC at -252 (score 4.8)
  aceB (Ent638_0218): Malate synthase (EC 2.3.3.9)
  aceA (Ent638_0219): Isocitrate lyase (EC 4.1.3.1)
  aceK (Ent638_0220): Isocitrate dehydrogenase phosphatase (EC 2.7.11.5)/kinase (EC 3.1.3.-)
Operon adhE
  Site: GCTGAAAGGTATCAGC at -276 (score 4.5)
  adhE (Ent638_2304): Alcohol dehydrogenase (EC 1.1.1.1); Acetaldehyde dehydrogenase (EC 1.2.1.10)
Operon icdA
  Site: GCTGAATCGCTCAACC at -192 (score 3.9)
  icdA (Ent638_1649): Isocitrate dehydrogenase [NADP] (EC 1.1.1.42)
Operon fbp
  Site: GCTGGCGCGATTCACC at -115 (score 4.3)
  fbp (Ent638_0418): Fructose-1,6-bisphosphatase, type I (EC 3.1.3.11)
Operon tpiA
  Site: GTTGAACCGATTAAGC at -162 (score 4.6)
  tpiA (Ent638_4052): Triosephosphate isomerase (EC 5.3.1.1)
Operon pdhR-aceE-aceF-lpdA
  Site: GGTGAATCGGTTCAGA at -252 (score 4.4)
  pdhR (Ent638_0659): Transcriptional repressor for pyruvate dehydrogenase, GntR family
  aceE (Ent638_0660): Pyruvate dehydrogenase E1 component (EC 1.2.4.1)
  aceF (Ent638_0661): Dihydrolipoamide acetyltransferase component of pyruvate dehydrogenase complex (EC 2.3.1.12)
  lpdA (Ent638_0662): Dihydrolipoamide dehydrogenase of pyruvate dehydrogenase complex (EC 1.8.1.4) @ Dihydrolipoamide dehydrogenase (EC 1.8.1.4)
Operon gapA-yeaD
  Site: ATTGACACGATTCCGC at -87 (score 3.7)
  gapA (Ent638_1675): NAD-dependent glyceraldehyde-3-phosphate dehydrogenase (EC 1.2.1.12)
  yeaD (Ent638_1674): Aldose 1-epimerase family protein YeaD
Operon gpmM-yibP-yibQ
  Site: ACTTTATCGATTCAGC at -66 (score 4.3)
  gpmM (Ent638_0123): 2,3-bisphosphoglycerate-independent phosphoglycerate mutase (EC 5.4.2.1)
  yibP (Ent638_0122): murein hydrolase
  yibQ (Ent638_0121): protein of unknown function DUF610

Biological process: Central carbohydrate metabolism
Effector: Fructose-1-phosphate; Fructose-1,6-diphosphate
Regulator family: LacI
Regulator locus tag: Ent638_0626
Regulog: FruR - Enterobacteriales
